# Emerin complex 1

Organism: Homo sapiens

## Subunits
Actin, cytoplasmic 1 (ACTB, UniProt P60709). Actins are highly conserved proteins that are involved in various types of cell motility and are ubiquitously expressed in all eukaryotic cells.
Calponin-3 (CNN3, UniProt Q15417). Thin filament-associated protein that is implicated in the regulation and modulation of smooth muscle contraction. It is capable of binding to actin, calmodulin, troponin C and tropomyosin. The interaction of calponin with actin inhibits the actomyosin Mg-ATPase activity.
Emerin (EMD, UniProt P50402). Stabilizes and promotes the formation of a nuclear actin cortical network. Stimulates actin polymerization in vitro by binding and stabilizing the pointed end of growing filaments. Inhibits beta-catenin activity by preventing its accumulation in the nucleus. Acts by influencing the nuclear accumulation of beta-catenin through a CRM1-dependent export pathway. Links centrosomes to the nuclear envelope via a microtubule association. EMD and BAF are cooperative cofactors of HIV-1 infection. Association of EMD with the viral DNA requires the presence of BAF and viral integrase. The association of viral DNA with chromatin requires the presence of BAF and EMD. Required for proper localization of non-farnesylated prelamin-A/C.
LIM domain only protein 7 (LMO7, UniProt Q8WWI1)
Myosin-9 (MYH9, UniProt P35579). Cellular myosin that appears to play a role in cytokinesis, cell shape, and specialized functions such as secretion and capping. During cell spreading, plays an important role in cytoskeleton reorganization, focal contacts formation (in the margins but not the central part of spreading cells), and lamellipodial retraction; this function is mechanically antagonized by MYH10.
Unconventional myosin-Ie (MYO1E, UniProt Q12965). Myosins are actin-based motor molecules with ATPase activity. Unconventional myosins serve in intracellular movements. Their highly divergent tails bind to membranous compartments, which are then moved relative to actin filaments. Binds to membranes containing anionic phospholipids via its tail domain. Required for normal morphology of the glomerular basement membrane, normal development of foot processes by kidney podocytes and normal kidney function. In dendritic cells, may control the movement of class II-containing cytoplasmic vesicles along the actin cytoskeleton by connecting them with the actin network via ARL14EP and ARL14.
Suppressor of IKBKE 1 (SIKE1, UniProt Q9BRV8). Physiological suppressor of IKK-epsilon and TBK1 that plays an inhibitory role in virus- and TLR3-triggered IRF3. Inhibits TLR3-mediated activation of interferon-stimulated response elements (ISRE) and the IFN-beta promoter. May act by disrupting the interactions of IKBKE or TBK1 with TICAM1/TRIF, IRF3 and DDX58/RIG-I. Does not inhibit NF-kappa-B activation pathways.
Spectrin alpha chain, non-erythrocytic 1 (SPTAN1, UniProt Q13813). Fodrin, which seems to be involved in secretion, interacts with calmodulin in a calcium-dependent manner and is thus candidate for the calcium-dependent movement of the cytoskeleton at the membrane.